Type: complex
Organism: Homo sapiens

Targets:
- [this complex] up-regulates the quantity of cholesterol (small molecule) by relocalization. PMID 31827278

Regulator: V-ATPase
Identifier: SIGNOR-C560
Members: ATP6V0A2, ATP6V1C1, ATP6V1F, ATP6V1A, ATP6V1E2, RNASEK, ATP6V0C, ATP6V1D, ATP6V1G2, ATP6V1H, ATP6V1B1, ATP6V0D2, ATP6V0E1, ATP6V0B, ATP6AP1, TCIRG1, ATP6AP2